Biosynthesis of type II polyketide products in Acinetobacter baumannii AB5075
Subsystem of Curated model of A. baumannii AB5075 (BioModels MODEL2406250009), a genome-scale metabolic model of Acinetobacter baumannii AB5075. It holds 1 reaction and 4 genes.
The model assigns no subsystems; reactions are grouped by the KEGG pathway of their KEGG reaction, so a group may be only a fragment of its pathway.

1. FMN reductase (FMNRx), EC 1.5.1.42, 1.5.1.-, 1.5.1.36, 1.5.1.39, 1.5.1.41
   FMN + H+ + NADH -> Reduced FMN + NAD+  (cytosol)
   Genes: ABUW_3843 or ABUW_0179 or ABUW_2835 or ABUW_3865

Genes: ABUW_3843, ABUW_0179, ABUW_2835, ABUW_3865